Organism: Homo sapiens

Complexes listed under this subunit:
1. [this subunit] x4 [PDB; PDB:3pfn, PDB:8kgc, PDB:9cr4, PDB:9cra, PDB:9cr3]

Subunit: NADK